Organism: Caenorhabditis elegans

Components:
- atg-13 (Autophagy-related protein 13 homolog, UniProt P34379)
- unc-51 (Serine/threonine-protein kinase unc-51, UniProt Q23023)

EC: 2.7.11.1
Evidence: biological system reconstruction evidence based on inference from background scientific knowledge used in manual assertion (ECO:0005547)
References: PMID 19377305, PMID 15539493, PMID 26687600

Complex: unc-51-atg-13 complex
Complex Portal accession: CPX-4821
Also called: atg-1-atg-13 complex; atg-1-epg-1 complex; unc-51-epg-1 complex

Serine/threonine kinase complex. Essential for autophagy during nutrient deprivation, a catabolic process that sequesters undesired cellular material into autophagosomes for delivery to lysosomes for degradation. The complex is recruited to preautophagosomes by lgg-1 (Q09490) and is in turn required for the recruitment of other autophagy proteins, and for autophagosome formation.

Gene Ontology: cytoplasm (GO:0005737); autophagosome (GO:0005776); macroautophagy (GO:0016236); autophagosome assembly (GO:0000045); autophagy (GO:0006914); serine/threonine protein kinase complex (GO:1902554); protein serine/threonine kinase activity (GO:0004674)